A human gene variant entry

[Variations]
* mutations; OmimVar: 179615

[Networks]
* Double-strand break repair (nt06506)

[Diseases]
* T-B-Severe combined immunodeficiency (H00092)
* T+B+Severe combined immunodeficiencies (SCIDs) (H01244)
* Omenn syndrome (H02554)

Name of this variant: RAG1 mutation
KEGG variant 5896v1, Homo sapiens
Type: Loss of function
Gene: RAG1  V(D)J recombination-activating protein 1

[References]
* Schwarz K et al. RAG mutations in human B cell-negative SCID. Science 274:97-9 (1996) PMID:8810255
* Villa A et al. Partial V(D)J recombination activity leads to Omenn syndrome. Cell 93:885-96 (1998) PMID:9630231
